Caption: Simplified overview of the canonical and non-canonical miRNA biogenesis pathways. MiRNA generated by canonical pathway is transcribed by RNA polymerase II to a primary transcript called pre-miRNA. Subsequently, this structure is processed into the nucleus by DGCR8/Drosha complex; producing the pre-miRNA, which is exported to the cytoplasm by exportin-5. In the cytoplasm, pre-miRNA is cleaved by RNase III endonuclease (Dicer protein), resulting in a double stranded miRNA, which contains the mature miRNA. After, double strand is separated by helicases and create the mature miRNA; on the contrary, in non-canonical pathways, miRNA located within of mirtrons and are associated with spliceosome-dependent mechanisms. After, the mature miRNA produced by different pathways enters into the RISC complex and regulated genes through messenger RNA (mRNA) degradation and mRNA translation repression.
Paper: The Influence of miRNAs on Radiotherapy Treatment in Prostate Cancer – A Systematic Review. Sílvia Soares, et al. Front Oncol. 2021;11:704664. PMC8369466, F2
Pathway figure: Influence of miRNAs on Radiotherapy Treatment in Prostate Cancer – A Systematic Review
